Organism: Mycolicibacterium vanbaalenii (strain DSM 7251 / JCM 13017 / BCRC 16820 / KCTC 9966 / NRRL B-24157 / PYR-1) (Mycobacterium vanbaalenii)

Sub-pathway: pyridoxine 5'-phosphate from D-erythrose 4-phosphate
Step 3 of 5: Putative phosphoserine aminotransferase, gene serC (Mvan_5033), UniProt A1TF55, EC 2.6.1.52
  O-phospho-L-serine + 2-oxoglutarate = 3-phosphooxypyruvate + L-glutamate [RHEA:14329]
  4-(phosphooxy)-L-threonine + 2-oxoglutarate = (R)-3-hydroxy-2-oxo-4-phosphooxybutanoate + L-glutamate [RHEA:16573]
  Cofactors: pyridoxal 5'-phosphate
  Location: Cytoplasm
  Function: Catalyzes the reversible conversion of 3-phosphohydroxypyruvate to phosphoserine and of 3-hydroxy-2-oxo-4-phosphonooxybutanoate to phosphohydroxythreonine.
  Evidence for the pathway: by sequence model

Pathway: pyridoxine 5'-phosphate biosynthesis (cofactor biosynthesis) in Mycolicibacterium vanbaalenii (strain DSM 7251 / JCM 13017 / BCRC 16820 / KCTC 9966 / NRRL B-24157 / PYR-1) (Mycobacterium vanbaalenii).
